Organism: Arabidopsis thaliana
Source: PlantGSEA

Genes (47):
- CYP86B1 (cytochrome P450, family 86, subfamily B, polypeptide 1)
- GDU4 (glutamine dumper 4)
- UMAMIT7 (Nodulin MtN21 /EamA-like transporter family protein)
- CYP705A12 (cytochrome P450, family 705, subfamily A, polypeptide 12)
- AT5G12420 (O-acyltransferase (WSD1-like) family protein)
- EDA4 (Bifunctional inhibitor/lipid-transfer protein/seed storage 2S albumin superfamily protein)
- AT4G16640 (Matrixin family protein)
- AT4G10500 (2-oxoglutarate (2OG) and Fe(II)-dependent oxygenase superfamily protein)
- AT5G15780 (Pollen Ole e 1 allergen and extensin family protein)
- AT1G75900 (GDSL-like Lipase/Acylhydrolase superfamily protein)
- AT4G18280 (glycine-rich cell wall protein-like protein)
- AT3G62320 (Polynucleotidyl transferase, ribonuclease H-like superfamily protein)
- AT2G16630 (Pollen Ole e 1 allergen and extensin family protein)
- THAS1 (thalianol synthase 1)
- CYP71A16 (cytochrome P450, family 71, subfamily A, polypeptide 16)
- AT3G50400 (GDSL-like Lipase/Acylhydrolase superfamily protein)
- AT1G74460 (GDSL-like Lipase/Acylhydrolase superfamily protein)
- AT4G10150 (RING/U-box superfamily protein)
- ABCG6 (ABC-2 type transporter family protein)
- IAA6 (indole-3-acetic acid 6)
- AT5G13900 (Bifunctional inhibitor/lipid-transfer protein/seed storage 2S albumin superfamily protein)
- PELPK2 (hydroxyproline-rich glycoprotein family protein)
- SWEET17 (Nodulin MtN3 family protein)
- AGP22 (arabinogalactan protein 22)
- AT3G53040 (late embryogenesis abundant protein, putative / LEA protein)
- TBL37 (TRICHOME BIREFRINGENCE-LIKE 37)
- AT4G25250 (Plant invertase/pectin methylesterase inhibitor superfamily protein)
- AT4G36610 (alpha/beta-Hydrolases superfamily protein)
- ICS2 (isochorismate synthase 2)
- AT1G29660 (GDSL-like Lipase/Acylhydrolase superfamily protein)
- SDR4 (NAD(P)-binding Rossmann-fold superfamily protein)
- ANNAT3 (annexin 3)
- AT3G32040 (Terpenoid synthases superfamily protein)
- EXPB1 (expansin B1)
- AT4G22610 (Bifunctional inhibitor/lipid-transfer protein/seed storage 2S albumin superfamily protein)
- AT2G22510 (hydroxyproline-rich glycoprotein family protein)
- AT1G72140 (Major facilitator superfamily protein)
- AT4G25780 (CAP (Cysteine-rich secretory proteins, Antigen 5, and Pathogenesis-related 1 protein) superfamily protein)
- AT3G13980 (SKI/DACH domain protein)
- AT4G01140 (transmembrane protein, putative (DUF1191))
- AT4G35690 (hypothetical protein (DUF241))
- AT2G22930 (UDP-Glycosyltransferase superfamily protein)
- MRN1 (marneral synthase)
- PSBP-2 (photosystem II subunit P-2)
- AT1G66800 (NAD(P)-binding Rossmann-fold superfamily protein)
- CYP708A2 (cytochrome P450, family 708, subfamily A, polypeptide 2)
- CYP705A5 (cytochrome P450, family 705, subfamily A, polypeptide 5)

Set: OLMEDO_ETHYLENE_DN
Repressed transcripts(top 50) by ethylene (Table  S4 PubmedID:16920797)
Collection: Literature
